# PdxR3 regulon

Organism: Citrobacter koseri ATCC BAA-895
Source: RegPrecise 3
Regulator type: Transcription factor
Size: 1 genes in 1 operons
Method: comparative genomics reconstruction; positions are relative to the first gene's start codon

Regulated operons:
- COG2364. Site: CAGTCCACTTT-(4)-AAACTGGACAT-(7)-AGTGCCAATTG at -84 (score 13.9). Genes: COG2364 (CKO_02699): Putative integral membrane protein.

Biological process: Pyridoxine biosynthesis
Regulator family: GntR/MocR
Regulator locus tag: CKO_02700
Regulog: PdxR3 - Enterobacteriales
